Pathway figure: Gelofusine Attenuates Tubulointerstitial Injury Induced by cRGD-Conjugated siRNA by Regulating the TLR3 Signaling Pathway
Paper: Gelofusine Attenuates Tubulointerstitial Injury Induced by cRGD-Conjugated siRNA by Regulating the TLR3 Signaling Pathway. Bohong Cen, et al. Mol Ther Nucleic Acids. 2018 Jun 1;11:300-311. PMC5889698, F5

Caption: The Mechanism by which Gelofusine Attenuated Tubulointerstitial Injury Induced by cRGD-Conjugated siRNAcRGD-siRNA was reabsorbed and endocytosed into endosomes by tubular epithelial cells through binding to megalin/cubilin receptors, followed by TLR3 activation in endosomes. The activated TLR3 resulted in IKBA degradation and subsequent NF-κB translocation to the nucleus, where it induced the transcription of multiple genes, including IL-6 and IFN-β, to promote infiltration of inflammatory cells and inflammatory injury. In addition, TLR3 activation could also trigger apoptosis, aggravating the existing tubulointerstitial injury via activating caspase-3. However, Gelofusine could competitively inhibit the binding of cRGD-siRNA to megalin/cubilin receptors, avoiding TLR3 activation in endosomes.
